CRADD
Organism: Homo sapiens
Identifier: P78560
Protein name: Death domain-containing protein CRADD

Regulation collected from pathway and interaction resources:
1. PIDD1 (PIDD1 alternative open reading frame protein) activates CRADD [HINT, HPRD, IntAct, SPIKE, Wang; PMID 15073321, 16652156, 17159900, 17289572, 19203584, 20935634, 27773430, 16189514]
2. PIDD1 (p53-induced death domain-containing protein 1) activates CRADD [HINT, HPRD, IntAct, SPIKE, Wang; PMID 15073321, 16652156, 17159900, 17289572, 19203584, 20935634, 27773430, 16189514]
3. RIPK1 (Receptor-interacting serine/threonine-protein kinase 1) acts on CRADD [BioGRID, CancerCellMap, Cui2007, HINT, HPRD, NetPath, PhosphoPoint, Wang; PMID 9044836, 8985253]
4. Signalling regulators without a cited paper, each inhibits CRADD: S100B [Wang]
5. Signalling regulators without a cited paper, each acts on CRADD: TRIM24 [PhosphoPoint]
6. FOXP3 (Forkhead box protein P3) regulates transcription of CRADD [HTRIdb; PMID 20554955]
7. Binding partners, no direction known: CCSER2 [HPRD, SPIKE; PMID 16169070, 17145710]; CRADD [HINT, NetPath; PMID 17289572, 8985253]; EEF1A1 [HPRD, SPIKE; PMID 16169070]; ERG28 [HPRD, SPIKE; PMID 16169070]; LRIF1 [HPRD, SPIKE; PMID 16169070]; TRAF1 [Cui2007, Wang]; TRAF2 [Cui2007, Wang]

Intercellular roles and location: intracellular
NetPath pathways: Tumor necrosis factor (TNF) alpha